MNXR196063: reaction in the MetaNetX namespace

Reaction: ternatin C5 (MNXM1371481) = Ternatin A1 (MNXM1372095)
Not balanced or not checked.
Compounds:
- ternatin C5 (MNXM1371481; chebi:58912), C36H40O25, charge -2, SMILES O=C([O-])CC(=O)OC[C@H]1O[C@@H](OC2=CC3=C([O-])C=C([O-])C=C3[O+]=C2C2=CC(O[C@@H]3O[C@H](CO)[C@@H](O)[C@H](O)[C@H]3O)=C(O)C(O[C@@H]3O[C@H](CO)[C@@H](O)[C@H](O)[C@H]3O)=C2)[C@H](O)[C@@H](O)[C@@H]1O
- Ternatin A1 (MNXM1372095; chebi:80436), C96H107O53, charge 1, SMILES O=C(O)CC(=O)OC[C@H]1O[C@@H](OC2=CC3=C(O)C=C(O)C=C3[O+]=C2C2=CC(O[C@@H]3O[C@H](COC(=O)/C=C/C4=CC=C(O[C@@H]5O[C@H](COC(=O)/C=C/C6=CC=C(O[C@@H]7O[C@H](CO)[C@@H](O)[C@H](O)[C@H]7O)C=C6)[C@@H](O)[C@H](O)[C@H]5O)C=C4)[C@@H](O)[C@H](O)[C@H]3O)=C(O)C(O[C@@H]3O[C@H](COC(=O)/C=C/C4=CC=C(O[C@@H]5O[C@H](COC(=O)/C=C/C6=CC=C(O[C@@H]7O[C@H](CO)[C@@H](O)[C@H](O)[C@H]7O)C=C6)[C@@H](O)[C@H](O)[C@H]5O)C=C4)[C@@H](O)[C@H](O)[C@H]3O)=C2)[C@H](O)[C@@H](O)[C@@H]1O

The same reaction in each source database:
- KEGG R07915: Ternatin C5 <=> Ternatin A1
